MNXR103726: RE2814

Reaction: NADH + H(+) + 7alpha-hydroxycholest-4-en-3-one = 26-hydroxycholesterol + NAD(+)
Mass and charge balanced.

The same reaction in each source database:
- BiGG RE2814M (RE2814): H+ + Nicotinamide adenine dinucleotide - reduced + 7alpha-Hydroxycholest-4-en-3-one = Nicotinamide adenine dinucleotide + 27-Hydroxycholesterol
- BiGG RE2814R (RE2814): H+ + Nicotinamide adenine dinucleotide - reduced + 7alpha-Hydroxycholest-4-en-3-one = Nicotinamide adenine dinucleotide + 27-Hydroxycholesterol
